# Hop2-Mnd1 complex

Organism: Mus musculus
Source: CORUM
Purification: affinity chromatography technologies
Reference: PMID 15834424

The complex ensures proper pairing between homologous chromosomes.

Subunits (2):
- Mnd1 (meiotic nuclear divisions 1): Meiotic nuclear division protein 1 homolog
- Psmc3ip (proteasome (prosome, macropain) 26S subunit, ATPase 3, interacting protein): Homologous-pairing protein 2 homolog

Functions: reciprocal meiotic recombination; meiotic nuclear division; nuclear division; chromosome segregation; DNA binding; enzyme regulator activity; regulation of catalytic activity; nucleus
